Purine metabolism in Saccharomyces cerevisiae S288C
Subsystem of OptFlux repository model iTO977, a genome-scale metabolic model of Saccharomyces cerevisiae S288C. It holds 29 reactions and 24 genes.

reaction | equation | compartment | EC | gene rule | PMID
YSA1: ADP-ribose ribophosphohydrolase | ADP-ribose ⇌ D-ribose 5-phosphate_C5H11O8P + AMP_C10H14N5O7P | cytoplasm | 3.6.1.13 | YSA1 | -
AMD1_1: AMP deaminase | AMP_C10H14N5O7P → IMP_C10H13N4O8P + NH3_H3N | cytoplasm | 3.5.4.6 | AMD1 | -
ADE16_2: IMP cyclohydrolase | 5-formamido-1-(5-phospho-D-ribosyl)imidazole-4-carboxamide_C10H15N4O9P ⇌ IMP_C10H13N4O8P | cytoplasm | 3.5.4.10 | ADE16 or ADE17 | -
ADE12: Adenylosuccinate synthetase | IMP_C10H13N4O8P + L-aspartate_C4H7NO4 + GTP_C10H16N5O14P3 → phosphate_H3O4P + GDP_C10H15N5O11P2 + N6-(1,2-dicarboxyethyl)-AMP_C14H18N5O11P | cytoplasm | 6.3.4.4 | ADE12 | -
APA1_2: 5',5'''-P-1,P-4-tetraphosphate phosphorylase | GDP_C10H15N5O11P2 + GTP_C10H16N5O14P3 → P1,P4-bis(5'-guanosyl) tetraphosphate_C20H28N10O21P4 + phosphate_H3O4P | cytoplasm | 2.7.7.53 | APA1 | -
ADE5_7_1: Phosphoribosylamine--glycine ligase | glycine_C2H5NO2 + ATP_C10H16N5O13P3 + 5-phospho-D-ribosylamine_C5H12NO7P ⇌ N(1)-(5-phospho-D-ribosyl)glycinamide_C7H15N2O8P + phosphate_H3O4P + ADP_C10H15N5O10P2 | cytoplasm | 6.3.4.13 | ADE57 | -
APA2: ATP adenylyltransferase | ATP_C10H16N5O13P3 + ADP_C10H15N5O10P2 → P1,P4-bis(5'-adenosyl) tetraphosphate_C20H28N10O19P4 + phosphate_H3O4P | cytoplasm | 2.7.7.53 | APA2 | -
ADE1: Phosphoribosylaminoimidazole-succinocarboxamide synthase | 1-(5-phospho-D-ribosyl)-5-amino-4-imidazolecarboxylate_C9H14N3O9P + L-aspartate_C4H7NO4 + ATP_C10H16N5O13P3 ⇌ phosphate_H3O4P + (2S)-2-[5-amino-1-(5-phospho-beta-D-ribosyl)imidazole-4-carboxamido]succinic acid_C13H19N4O12P + ADP_C10H15N5O10P2 | cytoplasm | 6.3.2.6 | ADE1 | -
ADE13_1: Adenylosuccinate lyase | (2S)-2-[5-amino-1-(5-phospho-beta-D-ribosyl)imidazole-4-carboxamido]succinic acid_C13H19N4O12P ⇌ 5-amino-1-(5-phospho-D-ribosyl)imidazole-4-carboxamide_C9H15N4O8P + fumarate_C4H4O4 | cytoplasm | 4.3.2.2 | ADE13 | -
ADE16_1: Phosphoribosylaminoimidazolecarboxamide formyltransferase | 10-formyltetrahydrofolate_C20H23N7O7 + 5-amino-1-(5-phospho-D-ribosyl)imidazole-4-carboxamide_C9H15N4O8P ⇌ 5-formamido-1-(5-phospho-D-ribosyl)imidazole-4-carboxamide_C10H15N4O9P + tetrahydrofolate_C19H23N7O6 | cytoplasm | 2.1.2.3 | ADE16 or ADE17 | -
ADE13_2: Adenylosuccinate lyase | N6-(1,2-dicarboxyethyl)-AMP_C14H18N5O11P ⇌ AMP_C10H14N5O7P + fumarate_C4H4O4 | cytoplasm | 4.3.2.2 | ADE13 | -
APA1_1: 5',5'''-P-1,P-4-tetraphosphate phosphorylase | GTP_C10H16N5O14P3 + ADP_C10H15N5O10P2 → P1,P4-bis(5'-adenosyl) tetraphosphate_C20H28N10O19P4 + phosphate_H3O4P | cytoplasm | 2.7.7.53 | APA1 | -
GUK1_2: Guanylate kinase | ATP_C10H16N5O13P3 + dGMP_C10H14N5O7P ⇌ dGDP_C10H15N5O10P2 + ADP_C10H15N5O10P2 | cytoplasm | 2.7.4.8 | GUK1 | -
GUK1_1: Guanylate kinase | GMP_C10H14N5O8P + ATP_C10H16N5O13P3 ⇌ GDP_C10H15N5O11P2 + ADP_C10H15N5O10P2 | cytoplasm | 2.7.4.8 | GUK1 | -
GUK1_3: Guanylate kinase | dATP_C10H16N5O12P3 + GMP_C10H14N5O8P ⇌ dADP_C10H15N5O9P2 + GDP_C10H15N5O11P2 | cytoplasm | 2.7.4.8 | GUK1 | -
ADE8: Phosphoribosylglycinamide formyltransferase | 10-formyltetrahydrofolate_C20H23N7O7 + N(1)-(5-phospho-D-ribosyl)glycinamide_C7H15N2O8P → N(2)-formyl-N(1)-(5-phospho-D-ribosyl)glycinamide_C8H15N2O9P + tetrahydrofolate_C19H23N7O6 | cytoplasm | 2.1.2.2 | ADE8 | -
ADE6: Phosphoribosylformylglycinamidine synthase | L-glutamine_C5H10N2O3 + N(2)-formyl-N(1)-(5-phospho-D-ribosyl)glycinamide_C8H15N2O9P + ATP_C10H16N5O13P3 → 2-formamido-N(1)-(5-phospho-D-ribosyl)acetamidine_C8H16N3O8P + L-glutamate_C5H9NO4 + phosphate_H3O4P + ADP_C10H15N5O10P2 | cytoplasm | 6.3.5.3 | ADE6 | -
ADE5_7_2: Phosphoribosylformylglycinamidine cyclo-ligase | 2-formamido-N(1)-(5-phospho-D-ribosyl)acetamidine_C8H16N3O8P + ATP_C10H16N5O13P3 → phosphate_H3O4P + 5-amino-1-(5-phospho-D-ribosyl)imidazole_C8H14N3O7P + ADP_C10H15N5O10P2 | cytoplasm | 6.3.3.1 | ADE57 | -
ADE2: Phosphoribosylaminoimidazole carboxylase | 1-(5-phospho-D-ribosyl)-5-amino-4-imidazolecarboxylate_C9H14N3O9P ⇌ CO2_CO2 + 5-amino-1-(5-phospho-D-ribosyl)imidazole_C8H14N3O7P | cytoplasm | 4.1.1.21 | ADE2 | -
IMD3: Probable inosine-5'-monophosphate dehydrogenase IMD3 | NAD(+)_C21H27N7O14P2 + IMP_C10H13N4O8P → NADH_C21H29N7O14P2 + xanthosine 5'-phosphate_C10H13N4O9P | cytoplasm | 1.1.1.205 | ((YAR075W or IMD2) or IMD3) or IMD4 | -
GUA1: GMP synthase [glutamine-hydrolyzing] | L-glutamine_C5H10N2O3 + xanthosine 5'-phosphate_C10H13N4O9P + ATP_C10H16N5O13P3 → diphosphate_H4O7P2 + L-glutamate_C5H9NO4 + GMP_C10H14N5O8P + AMP_C10H14N5O7P | cytoplasm | 6.3.5.2 | GUA1 | -
FUN63: Putative inosine-5'-monophosphate dehydrogenase IMD1 | NAD(+)_C21H27N7O14P2 + IMP_C10H13N4O8P → NADH_C21H29N7O14P2 + xanthosine 5'-phosphate_C10H13N4O9P | cytoplasm | 1.1.1.205 | YAR073W | -
ADE4: Amidophosphoribosyltransferase | L-glutamine_C5H10N2O3 + 5-phospho-alpha-D-ribose 1-diphosphate_C5H13O14P3 → diphosphate_H4O7P2 + L-glutamate_C5H9NO4 + 5-phospho-D-ribosylamine_C5H12NO7P | cytoplasm | 2.4.2.14 | ADE4 | -
CYR1: Adenylate cyclase | ATP_C10H16N5O13P3 → diphosphate_H4O7P2 + 3',5'-cyclic AMP_C10H12N5O6P | cytoplasm | 4.6.1.1 | CYR1 | -
PDE1: 3',5'-cyclic-nucleotide phosphodiesterase 1 | 3',5'-cyclic AMP_C10H12N5O6P → AMP_C10H14N5O7P | cytoplasm | 3.1.4.17 | PDE1 or PDE2 | -
PDE2_3: 3',5'-cyclic-nucleotide phosphodiesterase 2 | 3',5'-cyclic IMP_C10H11N4O7P → IMP_C10H13N4O8P | cytoplasm | 3.1.4.17 | PDE2 | -
PDE2_4: 3',5'-cyclic-nucleotide phosphodiesterase 2 | 3',5'-cyclic GMP_C10H12N5O7P → GMP_C10H14N5O8P | cytoplasm | 3.1.4.17 | PDE2 | -
PDE2_2: 3',5'-cyclic-nucleotide phosphodiesterase 2 | 3',5'-cyclic dAMP_C10H12N5O5P → dAMP_C10H14N5O6P | cytoplasm | 3.1.4.17 | PDE2 | -
PDE2_5: 3',5'-cyclic-nucleotide phosphodiesterase 2 | 3',5'-cyclic CMP_C9H12N3O7P → CMP_C9H14N3O8P | cytoplasm | 3.1.4.17 | PDE2 | -

Genes: ADE57, YSA1, APA2, APA1, AMD1, ADE13, ADE4, ADE2, ADE1, ADE6, ADE8, CYR1, PDE2, ADE16, ADE17, ADE12, YAR075W, IMD2, IMD3, IMD4, YAR073W, PDE1, GUK1, GUA1